Enterobacteria phage capsid assembly protease
KEGG ortholog K21511
Symbol: C
EC: 3.4.21.-

Pathways:
* Virion - Bacteriophage lambda (map03258)

Functional classification:
* KEGG Orthology (KO) > Brite Hierarchies > Protein families: metabolism > Peptidases and inhibitors
* KEGG Orthology (KO) > Brite Hierarchies > Viral protein families > Viral proteins
* Peptidases and inhibitors > Serine peptidases > Family S49: protease IV family
* Viral proteins > dsDNA viruses (phages) > Escherichia phage

Cross-references:
* COG: COG0616

References:
* Medina E et al. Assembly and maturation of the bacteriophage lambda procapsid: gpC is the viral protease. J Mol Biol 401:813-30 (2010) PMID:20620152
